A drug

[Properties]
  Formula: C21H18ClFN6O2
  Exact mass: 440.1164
  Mol weight: 440.86

[Efficacy]
  Antineoplastic, Extracellular signal-regulated kinase inhibitor

[Targets]
  ERK

[Pathways of the targets]
  MAPK signaling pathway (hsa04010)
  Ras signaling pathway (hsa04014)
  Pathways in cancer (hsa05200)

The drug described above: Ravoxertinib (USAN/INN)
KEGG drug D11285

[Classification]
  Target-based classification of drugs > Protein kinases > Serine/threonine kinases > CMGC group > ERK

[Cross-references]
  CAS: 1453848-26-4
  PubChem: 384585263
  PDB-CCD: 6QB[PDBj]
